# Vitamin B6 metabolism
Organism: Homo sapiens
Source: KEGG-PC, pathway

Members (5):
1. AOX1, PDXK, PDXP, PNPO, PSAT1